# two-component system, response regulator / RNA-binding antiterminator
KEGG ortholog K07183
Symbol: nasT

Functional classification
- KEGG Orthology (KO) > Brite Hierarchies > Protein families: signaling and cellular processes > Two-component system
- Two-component system > Other families > NasS-NasT

Genes in model organisms
- Pseudomonas aeruginosa PAO1: PA1785, amiR

Cross-references
- COG: COG3707

References
- Luque-Almagro VM et al. Nitrogen oxyanion-dependent dissociation of a two-component complex that regulates bacterial nitrate assimilation. J Biol Chem 288:29692-702 (2013) PMID:24005668
- Wang B et al. NasT-mediated antitermination plays an essential role in the regulation of the assimilatory nitrate reductase operon in Azotobacter vinelandii. Appl Environ Microbiol 78:6558-67 (2012) PMID:22773651
- Romeo A et al. Transcriptional regulation of nitrate assimilation in Pseudomonas aeruginosa occurs via transcriptional antitermination within the nirBD-PA1779-cobA operon. Microbiology 158:1543-52 (2012) PMID:22493305
